protosappanin B
Homo sapiens, Comparative Toxicogenomics Database, MeSH C000603101

Protosappanin B results in increased expression of mRNA:
- BGLAP, RUNX2, SP7 (PMID 37664926)

Protosappanin B results in increased expression of protein:
- BGLAP (PMID 37664926)

Interactions in context:
- protosappanin B inhibits the reaction [Lipopolysaccharides results in increased expression of CXCL8 mRNA] (PMID 37664926)
- protosappanin B inhibits the reaction [Lipopolysaccharides results in decreased expression of IL10 mRNA] (PMID 37664926)
- protosappanin B inhibits the reaction [Lipopolysaccharides results in increased expression of IL1B mRNA] (PMID 37664926)
- protosappanin B inhibits the reaction [Lipopolysaccharides results in increased secretion of IL1B protein] (PMID 37664926)
- protosappanin B inhibits the reaction [Lipopolysaccharides results in increased expression of IL6 mRNA] (PMID 37664926)

Effects on cell and tissue processes:
- protosappanin B results in increased positive regulation of ossification, in Periodontal Ligament, Stem Cells, Cells, Cultured (PMID 37664926)
